factor VIII intron 22 protein
KEGG ortholog K20135
Symbol: F8A

## Functional classification
* KEGG Orthology (KO) > Brite Hierarchies > Protein families: genetic information processing > Membrane trafficking
* Membrane trafficking > Endocytosis > Rab GTPases and associated proteins > Rab associated proteins

## Genes in model organisms
* Homo sapiens (human): F8A2, F8A3, F8A1
* Mus musculus (house mouse): F8a
* Drosophila melanogaster (fruit fly): Hap40
* Rattus norvegicus (rat): 134484027, F8a1
* Danio rerio (zebrafish): f8a

## References
* Pal A et al. Huntingtin-HAP40 complex is a novel Rab5 effector that regulates early endosome motility and is up-regulated in Huntington's disease. J Cell Biol 172:605-18 (2006) doi:10.1083/jcb.200509091
